EC 2.3.1.B27: protein acetyltransferase (Alba1-protein acetylating) (BRENDA)
Reaction: acetyl-CoA + [DNA-binding protein Alba1]-L-lysine16 = CoA + [DNA-binding protein Alba1]-N6-acetyl-L-lysine16
Class: Transferases > Acyltransferases > Transferring groups other than aminoacyl groups
Synonyms: SSO2813, ssPat

Protein in Saccharolobus solfataricus: pat (Q97V23) [Cho 2008, Marsh 2005, Brent 2009]
Natural substrates and products in Saccharolobus solfataricus: acetyl-CoA + [DNA-binding protein Alba1]-L-lysine16 -> CoA + [DNA-binding protein Alba1]-N6-acetyl-L-lysine16 (the DNA binding affinity of the chromatin protein Alba is regulated by acetylation of lysine16. Acetylation lowers the affinity of Alba for DNA. The acetyltransferase is conserved also in bacteria where it appears to play a role in metabolic regulation. The data suggest that Sulfolobus solfataricus has coopted this bacterial regulatory system to generate a rudimentary form of chromatin regulation) [Marsh 2005]; acetyl-CoA + [DNA-binding protein Alba1]-L-lysine16 -> CoA + [DNA-binding protein Alba1]-N6-acetyl-L-lysine16 (the Sulfolobus solfataricus protein acetyltransferase acetylates ALBA, an abundant nonspecific DNA-binding protein, on Lys16 to reduce its DNA affinity, and the Sir2 deacetylase reverses the modification to cause transcriptional repression. This represents a primitive model for chromatin regulation analogous to histone modification in eukaryotes) [Brent 2009]
Substrates and products in Saccharolobus solfataricus: acetyl-CoA + [DNA-binding protein Alba1]-L-lysine16 -> CoA + [DNA-binding protein Alba1]-N6-acetyl-L-lysine16 (the enzyme specifically acetylates protein Alba1 (SSO0962) on L-lysine 16) [Marsh 2005]; acetyl-CoA + VLIGKKPVMNY -> CoA + VLIG-K(Ac)-KPVMNY [Brent 2009]; acetyl-CoA + [DNA-binding protein Alba1]-L-lysine16 -> CoA + [DNA-binding protein Alba1]-N6-acetyl-L-lysine16 [Brent 2009]
KM in Saccharolobus solfataricus: for [DNA-binding protein Alba1]-L-lysine16 (P6A, P8A, and G15A mutants of ALBA have Km values similar to wild type ALBA, thus revealing that these residues do not play a significant role of PAT acetylation of ALBA) [Brent 2009]; 0.037 mM for acetyl-CoA (pH 8.0, 75°C, ALBA 11-mer peptide with the sequence VLIGKKPVMNY, mutant enzyme R33A) [Brent 2009]; 0.039 mM for acetyl-CoA (pH 8.0, 75°C, ALBA 11-mer peptide with the sequence VLIGKKPVMNY, mutant enzyme H72A/E76Q) [Brent 2009]; 0.048 mM for acetyl-CoA (pH 8.0, 75°C, ALBA 11-mer peptide with the sequence VLIGKKPVMNY, mutant enzyme M121H) [Brent 2009]; 0.048 mM for acetyl-CoA (pH 8.0, 75°C, ALBA 11-mer peptide with the sequence VLIGKKPVMNY, wild-type enzyme) [Brent 2009]; 0.05 mM for acetyl-CoA (pH 8.0, 75°C, ALBA 11-mer peptide with the sequence VLIGKKPVMNY, mutant enzyme M121Y) [Brent 2009]; 0.059 mM for acetyl-CoA (pH 8.0, 75°C, ALBA 11-mer peptide with the sequence VLIGKKPVMNY, mutant enzyme E76A) [Brent 2009]; 0.11 mM for [DNA-binding protein Alba1]-L-lysine16 (pH 8.0, 75°C, ALBA 11-mer peptide with the sequence VLIGKKPVMNY, wild-type enzyme) [Brent 2009]; 0.58 mM for VLIGKKPVMNY (pH 8.0, 75°C, ALBA 11-mer peptide with the sequence VLIGKKPVMNY, wild-type enzyme) [Brent 2009]; 0.91 mM for VLIGKKPVMNY (pH 8.0, 75°C, ALBA 11-mer peptide with the sequence VLIGKKPVMNY, mutant enzyme H72A/E76Q) [Brent 2009]; 0.94 mM for VLIGKKPVMNY (pH 8.0, 75°C, ALBA 11-mer peptide with the sequence VLIGKKPVMNY, mutant enzyme E76A) [Brent 2009]; 1.2 mM for VLIGKKPVMNY (pH 8.0, 75°C, ALBA 11-mer peptide with the sequence VLIGKKPVMNY, mutant enzyme M121H) [Brent 2009]; 1.2 mM for VLIGKKPVMNY (pH 8.0, 75°C, ALBA 11-mer peptide with the sequence VLIGKKPVMNY, mutant enzyme R33A) [Brent 2009]; 1.3 mM for VLIGKKPVMNY (pH 8.0, 75°C, ALBA 11-mer peptide with the sequence VLIGKKPVMNY, mutant enzyme M121Y) [Brent 2009]
kcat in Saccharolobus solfataricus: 0.0067 s-1 for VLIGKKPVMNY (pH 8.0, 75°C, ALBA 11-mer peptide with the sequence VLIGKKPVMNY, mutant enzyme E76A) [Brent 2009]; 0.0067 s-1 for VLIGKKPVMNY (pH 8.0, 75°C, ALBA 11-mer peptide with the sequence VLIGKKPVMNY, mutant enzyme M121Y) [Brent 2009]; 0.0083 s-1 for VLIGKKPVMNY (pH 8.0, 75°C, ALBA 11-mer peptide with the sequence VLIGKKPVMNY, mutant enzyme R33A) [Brent 2009]; 0.0092 s-1 for VLIGKKPVMNY (pH 8.0, 75°C, ALBA 11-mer peptide with the sequence VLIGKKPVMNY, mutant enzyme M121H) [Brent 2009]; 0.022 s-1 for VLIGKKPVMNY (pH 8.0, 75°C, ALBA 11-mer peptide with the sequence VLIGKKPVMNY, mutant enzyme H72A/E76Q) [Brent 2009]; 0.0385 s-1 for VLIGKKPVMNY (pH 8.0, 75°C, ALBA 11-mer peptide with the sequence VLIGKKPVMNY, wild-type enzyme) [Brent 2009]; 0.0385 s-1 for [DNA-binding protein Alba1]-L-lysine16 (pH 8.0, 75°C, ALBA 11-mer peptide with the sequence VLIGKKPVMNY, wild-type enzyme) [Brent 2009]
kcat/KM in Saccharolobus solfataricus: 0.0051 mM-1 s-1 for VLIGKKPVMNY (pH 8.0, 75°C, ALBA 11-mer peptide with the sequence VLIGKKPVMNY, mutant enzyme M121Y) [Brent 2009]; 0.0069 mM-1 s-1 for VLIGKKPVMNY (pH 8.0, 75°C, ALBA 11-mer peptide with the sequence VLIGKKPVMNY, mutant enzyme R33A) [Brent 2009]; 0.0071 mM-1 s-1 for VLIGKKPVMNY (pH 8.0, 75°C, ALBA 11-mer peptide with the sequence VLIGKKPVMNY, mutant enzyme E76A) [Brent 2009]; 0.0077 mM-1 s-1 for VLIGKKPVMNY (pH 8.0, 75°C, ALBA 11-mer peptide with the sequence VLIGKKPVMNY, mutant enzyme M121H) [Brent 2009]; 0.024 mM-1 s-1 for VLIGKKPVMNY (pH 8.0, 75°C, ALBA 11-mer peptide with the sequence VLIGKKPVMNY, mutant enzyme H72A/E76Q) [Brent 2009]; 0.066 mM-1 s-1 for VLIGKKPVMNY (pH 8.0, 75°C, ALBA 11-mer peptide with the sequence VLIGKKPVMNY, wild-type enzyme) [Brent 2009]; 0.35 mM-1 s-1 for [DNA-binding protein Alba1]-L-lysine16 (pH 8.0, 75°C, ALBA 11-mer peptide with the sequence VLIGKKPVMNY, wild-type enzyme) [Brent 2009]
Function in Saccharolobus solfataricus: physiological function (the DNA binding affinity of the chromatin protein Alba1 is regulated by acetylation of lysine16. Acetylation lowers the affinity of Alba for DNA) [Marsh 2005]; physiological function (the Sulfolobus solfataricus protein acetyltransferase acetylates ALBA, an abundant nonspecific DNA-binding protein, on Lys16 to reduce its DNA affinity, and the Sir2 deacetylase reverses the modification to cause transcriptional repression. This represents a primitive model for chromatin regulation analogous to histone modification in eukaryotes) [Brent 2009]
Variants in Saccharolobus solfataricus: D29A (reduction in activity by about 2fold) [Brent 2009]; D53N (modest reduction in activity) [Brent 2009]; E42Q (modest reduction in activity) [Brent 2009]; E43Q (modest reduction in activity) [Brent 2009]; E76A (activity is reduced to near background levels) [Brent 2009]; E76Q (mutation has no effect on activity) [Brent 2009]; H36A (mutant shows activity similar to the wild type enzyme) [Brent 2009]; H72A (lowered activity) [Brent 2009]; H72A (modest reduction in activity) [Brent 2009]; H72A/E76Q (activity is reduced to near background levels) [Brent 2009]; M121H (mutation results in about a 2fold increase in protein substrate Km and about a 5fold decrease in overall kcat, despite little change in the Km for acetyl-CoA) [Brent 2009]; M121Y (mutation results in about a 2fold increase in protein substrate Km and about a 5fold decrease in overall kcat, despite little change in the Km for acetyl-CoA) [Brent 2009]; R33A (reduction in activity to near background levels. Km for Ac-CoA is similar to wild type and elevated by about 2fold for protein substrate, whereas the overall kcat is reduced about 5fold relative to the wild type protein) [Brent 2009]; S78A (the activity for both mutants is close to wild type) [Brent 2009]; S78C (the activity for both mutants is close to wild type) [Brent 2009]; Y38S (modest reduction in activity) [Brent 2009]
Subunits in Saccharolobus solfataricus: monomer (1 * 19667, mass spectrometry) [Cho 2008]
Molecular weight in Saccharolobus solfataricus: 19667 Da (1 * 19667, mass spectrometry) [Cho 2008]
pH optimum in Saccharolobus solfataricus: 8 (assay at) [Marsh 2005, Brent 2009]
Temperature optimum in Saccharolobus solfataricus: 65 °C (assay at) [Marsh 2005]; 70-90 °C [Marsh 2005]; 75 °C (assay at) [Brent 2009]
Temperature range in Saccharolobus solfataricus: the enzyme is nearly completely inactive at room temperature [Brent 2009]
Crystal structure in Saccharolobus solfataricus: sitting-drop vapour-diffusion technique, 1.7 A resolution, the crystals belong to space group P2(1)2(1)2(1), with unit-cell parameters a = 44.30, b = 46.59, c = 68.39 A [Cho 2008]; crystals of enzyme/CoA complex are grown by hanging drop vapor diffusion in 20 days at 20°C using a well solution containing 0.1 M MES, pH 6.5, and 12% PEG 20,000. Crystals are cryoprotected using well solution supplemented with 30% glycerol [Brent 2009]
Cloning in Saccharolobus solfataricus: expression in Escherichia coli [Cho 2008, Brent 2009]; expressed in Escherichia coli as a C-terminally hexahistidine-tagged protein [Marsh 2005]
Names used in Saccharolobus solfataricus: SSO2813 (locus name) [Marsh 2005]; ssPat [Marsh 2005]

Protein in Saccharolobus solfataricus P2: pat (Q97V23) [Cho 2008, Marsh 2005, Brent 2009]
Natural substrates and products in Saccharolobus solfataricus P2: acetyl-CoA + [DNA-binding protein Alba1]-L-lysine16 -> CoA + [DNA-binding protein Alba1]-N6-acetyl-L-lysine16 (the DNA binding affinity of the chromatin protein Alba is regulated by acetylation of lysine16. Acetylation lowers the affinity of Alba for DNA. The acetyltransferase is conserved also in bacteria where it appears to play a role in metabolic regulation. The data suggest that Sulfolobus solfataricus has coopted this bacterial regulatory system to generate a rudimentary form of chromatin regulation) [Marsh 2005]; acetyl-CoA + [DNA-binding protein Alba1]-L-lysine16 -> CoA + [DNA-binding protein Alba1]-N6-acetyl-L-lysine16 (the Sulfolobus solfataricus protein acetyltransferase acetylates ALBA, an abundant nonspecific DNA-binding protein, on Lys16 to reduce its DNA affinity, and the Sir2 deacetylase reverses the modification to cause transcriptional repression. This represents a primitive model for chromatin regulation analogous to histone modification in eukaryotes) [Brent 2009]
Substrates and products in Saccharolobus solfataricus P2: acetyl-CoA + [DNA-binding protein Alba1]-L-lysine16 -> CoA + [DNA-binding protein Alba1]-N6-acetyl-L-lysine16 (the enzyme specifically acetylates protein Alba1 (SSO0962) on L-lysine 16) [Marsh 2005]; acetyl-CoA + VLIGKKPVMNY -> CoA + VLIG-K(Ac)-KPVMNY [Brent 2009]; acetyl-CoA + [DNA-binding protein Alba1]-L-lysine16 -> CoA + [DNA-binding protein Alba1]-N6-acetyl-L-lysine16 [Brent 2009]

References:
[Cho 2008] Cho, C.C.; Luo, C.W.; Hsu, C.H. Crystallization and preliminary X-ray diffraction analysis of PAT, an acetyltransferase from Sulfolobus solfataricus (2008), Acta Crystallogr. Sect. F, 64, 1049-1051.
[Marsh 2005] Marsh, V.L.; Peak-Chew, S.Y., Bell, S.D. Sir2 and the acetyltransferase, Pat, regulate the archaeal chromatin protein, Alba (2005), J. Biol. Chem., 280, 21122-21128.
[Brent 2009] Brent, M.M.; Iwata, A.; Carten, J.; Zhao, K.; Marmorstein, R. Structure and biochemical characterization of protein acetyltransferase from Sulfolobus solfataricus (2009), J. Biol. Chem., 284, 19412-19419.